Lactose Intolerance (SMP0000458, PW000206)

Organism: Homo sapiens
Category: Metabolite Pathway / Disease

Summary
Lactose intolerance is a condition in which the body does not support the ingestion of lactose through the consumption of milk, cheese, and other dairy products. This intolerance occurs due to the lack of the enzyme intestinal lactase, which is an enzyme found in newborns. The frequency of this enzyme declines rapidly after the child stops breastfeeding. Lactase deficiency is most prevalent in Asia, Africa and Indigenous populations in North and South America. The symptoms of lactose intolerance include diarrhea, bloating, abdominal pain and excessive flatus. The cause of these symptoms is the processing of the ingested lactose being fermented by intestinal bacteria instead of in the small intestine, where lactose is meant to be processed.

Proteins
Sodium/potassium-transporting ATPase subunit alpha-3 (ATP1A3, P13637); Sodium/potassium-transporting ATPase subunit beta-1 (ATP1B1, P05026); Sodium/potassium-transporting ATPase subunit beta-2 (ATP1B2, P14415); Sodium/glucose cotransporter 1 (SLC5A1, P13866); Sodium/potassium-transporting ATPase subunit alpha-4 (ATP1A4, Q13733); Sodium/potassium-transporting ATPase subunit alpha-1 (ATP1A1, P05023); ATPase, (Na+)/K+ transporting, beta 4 polypeptide (B7ZKV8); Solute carrier family 2, facilitated glucose transporter member 2 (SLC2A2, P11168); Sodium/potassium-transporting ATPase subunit gamma (FXYD2, P54710); Sodium/potassium-transporting ATPase subunit beta-3 (ATP1B3, P54709); Lactase-phlorizin hydrolase (LCT, P09848); Sodium/potassium-transporting ATPase subunit alpha-2 (ATP1A2, P50993)

Metabolites
Adenosine diphosphate; Adenosine triphosphate; D-Galactose; D-Glucose; Phosphate; Potassium; Sodium; Water; α-Lactose

Reactions
1. 3 Sodium [Intestine, Epithelial Cell] + Adenosine triphosphate [Intestine, Epithelial Cell] + 2 Potassium [Blood Vessel] + Water [Intestine, Epithelial Cell] => 3 Sodium [Blood Vessel] + Adenosine diphosphate [Intestine, Epithelial Cell] + Phosphate [Intestine, Epithelial Cell] + 2 Potassium [Intestine, Epithelial Cell]; catalyst: Sodium/potassium ATPase (ATP1A3, ATP1A2, FXYD2, ATP1B3, ATP1A4, ATP1B2, ATP1B1, ATP1A1) in Cell Membrane; EC 3.6.3.9
2. Water + α-Lactose => D-Glucose + D-Galactose; catalyst: Lactase-phlorizin hydrolase (LCT)
3. Transport: D-Glucose => D-Glucose
4. Transport: D-Glucose + Sodium => D-Glucose + Sodium; transporter: Sodium/glucose cotransporter 1 (SLC5A1)
5. Transport: D-Glucose => D-Glucose; transporter: Solute carrier family 2, facilitated glucose transporter member 2 (SLC2A2)
6. Transport: D-Galactose + Sodium => D-Galactose + Sodium; transporter: Sodium/glucose cotransporter 1 (SLC5A1)
7. Transport: D-Galactose => D-Galactose; transporter: Solute carrier family 2, facilitated glucose transporter member 2 (SLC2A2)

Linked pathways
Lactose Synthesis (SMP0000444) via α-Lactose

References
PMID 26715083, PMID 1916106, PMID 2460343, PMID 1902057, PMID 15815621, PMID 2490366, PMID 8195156, PMID 15461802, PMID 2430951, PMID 7536695, PMID 14702039, PMID 12953268, PMID 12539